Increased, Reactive metabolites production
Key event 1922, AOP-Wiki

Level of organisation: Cellular

Part of:
- Aryl hydrocarbon receptor activation leading to lung cancer through AHR-ARNT toxicity pathway (AOP 417, as key event)